L-glutamyl-glutamyl-carrier-proteins (cpd36986) in ModelSEED biochemistry

formula C19H33N4O11PR2S, charge 0; SMILES *[NH2+][C@@H](COP(=O)([O-])OCC(C)(C)[C@@H](O)C(=O)NCCC(=O)NCCSC(=O)[C@@H]([NH3+])CCC(=O)[O-])C(*)=O

Synonyms: an L-glutamyl-[L-glutamyl-carrier protein]

MetaCyc L-glutamyl-glutamyl-carrier-proteins

Formed in:
- ATP + L-Glutamate + ACP <=> PPi + AMP + L-glutamyl-glutamyl-carrier-proteins (rxn40880, EC 6.2.1.ah)
- ACP + (L-glutamyl)adenylate <=> AMP + H+ + L-glutamyl-glutamyl-carrier-proteins (rxn43203)